# tryptophan metabolism II

Organism: Pseudomonas aeruginosa PAO1
Source: PAMDB

## Proteins
Tryptophan biosynthesis protein trpCF (trpC, PA0651)

## Metabolites
Coenzyme A; NADH; L-Serine; Carbon dioxide; Water; Pyruvic acid; Pyrophosphate; Phosphoribosyl pyrophosphate; 2-Aminoacrylic acid; Ammonium; Hydrogen Ion; L-Glutamine; Indole; NAD; L-Tryptophan; Chorismate; D-Glyceraldehyde 3-phosphate; 2-Aminobenzoic acid; Acetyl-CoA; L-Glutamic acid